MNXR185670: 4alpha-formyl-5alpha-cholesta-8,24-dien-3beta-ol 4-hydroxylase

Reaction: 2 FERRICYTOCHROME-B5 + 4alpha-carboxyzymosterol + H2O = 2 FERROCYTOCHROME-B5 + O2 + 4alpha-formylzymosterol
Not balanced or not checked.

The same reaction in each source database:
- ModelSEED rxn44338 (4alpha-formyl-5alpha-cholesta-8,24-dien-3beta-ol 4-hydroxylase): O2 + H+ + 4alpha-formyl-5alpha-cholesta-8,24-dien-3beta-ol + 2 FERROCYTOCHROME-B5 = H2O + 4alpha-carboxy-5alpha-cholesta-8,24-dien-3beta-ol + 2 FERRICYTOCHROME-B5
